Pathway figure: Analysis of the p53 pathway in peripheral blood of retinoblastoma patients; potential biomarkers
Paper: Analysis of the p53 pathway in peripheral blood of retinoblastoma patients; potential biomarkers. Mayra Martínez-Sánchez, et al. PLoS One. 2020;15(6):e0234337. PMC7274427, Fig 3

Caption: (A) In a healthy scenario of cellular conditions RB binds the transduction factor E2F1 to arrest the cell cycle. (B) Loss of RB could induce cell proliferation, however, the presence of p53 tumour suppressor will induce apoptosis of damaged cells, avoiding tumour development. (C) The loss of RB and the dysregulation of p53 pathway due to MDMX or MDM2 will promote cell proliferation and tumour development.
